biotin biosynthesis from 8-amino-7-oxononanoate II

Organisms with evidence: Bacillus subtilis, Escherichia coli str. K-12 substr. MG1655, Arabidopsis thaliana, Synechocystis sp. PCC 6803
Source: MetaCyc
The source copy stores no step order; order and directions below are inferred from shared metabolites.

Steps:
1. L-lysine + 8-amino-7-oxononanoate <=> (S)-2-amino-6-oxohexanoate + 7,8-diaminopelargonate (EC 2.6.1.105; RXN-14930)
   enzyme: lysine--8-amino-7-oxononanoate transaminase [Bacillus subtilis], encoded by bioK (BSU30230); cofactors: pyridoxal 5'-phosphate; located in cytosol
2. 7,8-diaminopelargonate + CO2 + ATP => dethiobiotin + phosphate + ADP + 3 H+ (EC 6.3.3.3; DETHIOBIOTIN-SYN-RXN)
   enzyme: dethiobiotin synthetase [Escherichia coli], encoded by bioD (b0778); cofactors: Mg2+; inhibited by ADP (competitive); located in cytosol
   enzyme: dethiobiotin synthetase, gene not recorded (protein dethiobiotin synthetase subunit); cofactors: Mg2+
   enzyme: dethiobiotin synthetase [Bacillus subtilis], encoded by bioD
3. S-adenosyl-L-methionine + a sulfurated [sulfur carrier] + dethiobiotin + 2 reduced [2Fe-2S] ferredoxin + H+ => an unsulfurated [sulfur carrier] + 9-mercaptodethiobiotin + 5'-deoxyadenosine + L-methionine + 2 oxidized [2Fe-2S] ferredoxin (RXN-17472)
   enzyme: biotin synthase [Bacillus subtilis], encoded by bioB
   enzyme: biotin synthase [Arabidopsis thaliana], encoded by bio2
   enzyme: biotin synthase [Synechocystis sp. PCC 6803], encoded by bioB (slr1364)
   enzyme: biotin synthase [Escherichia coli], encoded by bioB (b0775)
4. S-adenosyl-L-methionine + 9-mercaptodethiobiotin => biotin + 5'-deoxyadenosine + L-methionine + H+ (RXN-17473)
   enzyme: biotin synthase [Bacillus subtilis], encoded by bioB
   enzyme: biotin synthase [Arabidopsis thaliana], encoded by bio2
   enzyme: biotin synthase [Synechocystis sp. PCC 6803], encoded by bioB (slr1364)
   enzyme: biotin synthase [Escherichia coli], encoded by bioB (b0775)

Genes (4): bioK, bioD, bioB, bio2

Identifier: PWY-7380
Synonyms: biotin biosynthesis from 7-keto-8-aminopelargonate II
Pathway class: Biotin Biosynthesis
Part of: biotin biosynthesis II
Linked pathways: 8-amino-7-oxononanoate -> 8-amino-7-oxononanoate biosynthesis II -> 8-amino-7-oxononanoate biosynthesis III
Expected taxonomic range: Bacteroidetes/Chlorobi group; Bacillota
Key reactions: lysine--8-amino-7-oxononanoate transaminase
